Curated chemical-gene interactions, Comparative Toxicogenomics Database
Organism: Homo sapiens

The compound binds to protein:
- GRIN2B (PMID 26065936)

Interactions in context:
- the compound inhibits the reaction [Hydrogen Peroxide results in decreased phosphorylation of AKT1 protein] (PMID 26164594)
- the compound inhibits the reaction [N-Methylaspartate results in decreased phosphorylation of AKT1 protein] (PMID 26065936)
- the compound inhibits the reaction [Hydrogen Peroxide results in increased expression of BAX protein] (PMID 26164594)
- the compound inhibits the reaction [N-Methylaspartate results in increased expression of BAX protein] (PMID 26065936)
- the compound inhibits the reaction [Hydrogen Peroxide results in decreased expression of BCL2 protein] (PMID 26164594)
- the compound inhibits the reaction [N-Methylaspartate results in decreased expression of BCL2 protein] (PMID 26065936)
- the compound inhibits the reaction [Hydrogen Peroxide results in increased expression of CASP3 protein] (PMID 26164594)
- the compound inhibits the reaction [Hydrogen Peroxide results in increased expression of CASP9 protein] (PMID 26164594)
- the compound inhibits the reaction [N-Methylaspartate results in decreased phosphorylation of CREB1 protein] (PMID 26065936)
- the compound inhibits the reaction [N-Methylaspartate results in increased expression of GRIN2B protein] (PMID 26065936)
- the compound inhibits the reaction [IAPP protein binds to IAPP protein] (PMID 31267354)
- the compound inhibits the reaction [Hydrogen Peroxide results in increased phosphorylation of MAPK1 protein] (PMID 26164594)
- the compound inhibits the reaction [N-Methylaspartate results in decreased phosphorylation of MAPK1 protein] (PMID 26065936)
- the compound inhibits the reaction [Hydrogen Peroxide results in increased phosphorylation of MAPK3 protein] (PMID 26164594)
- the compound inhibits the reaction [N-Methylaspartate results in decreased phosphorylation of MAPK3 protein] (PMID 26065936)

Effects on cell and tissue processes:
- ASGR1 affects the reaction [[the compound results in increased lipopolysaccharide transport] which results in increased uptake of Lipopolysaccharides], in Hep G2 Cells (PMID 27542278)
- [the compound results in increased lipopolysaccharide transport] which results in increased uptake of Lipopolysaccharides, in Hep G2 Cells (PMID 27542278)
- the compound inhibits the reaction [[Hydrogen Peroxide results in increased negative regulation of catalase activity] which results in decreased activity of CAT protein], in Neurons, Cell Line, Tumor (PMID 26164594)
- the compound inhibits the reaction [Hydrogen Peroxide results in increased negative regulation of glutathione peroxidase activity], in Neurons, Cell Line, Tumor (PMID 26164594)
- the compound inhibits the reaction [Hydrogen Peroxide results in increased negative regulation of superoxide dismutase activity], in Neurons, Cell Line, Tumor (PMID 26164594)
- the compound inhibits the reaction [N-Methylaspartate results in increased negative regulation of superoxide dismutase activity], in Neurons, Cell Line, Tumor (PMID 26065936)
- the compound inhibits the reaction [N-Methylaspartate results in increased positive regulation of apoptotic process], in Neurons, Cell Line, Tumor (PMID 26065936)
- the compound inhibits the reaction [Hydrogen Peroxide results in increased positive regulation of cysteine-type endopeptidase activity involved in apoptotic process], in Neurons, Cell Line, Tumor (PMID 26164594)
- the compound inhibits the reaction [[Hydrogen Peroxide results in increased positive regulation of reactive oxygen species biosynthetic process] which results in increased abundance of Reactive Oxygen Species], in Neurons, Cell Line, Tumor (PMID 26164594)
- the compound inhibits the reaction [[N-Methylaspartate results in increased positive regulation of reactive oxygen species biosynthetic process] which results in increased abundance of Reactive Oxygen Species], in Neurons, Cell Line, Tumor (PMID 26065936)
- the compound inhibits the reaction [Hydrogen Peroxide results in increased positive regulation of release of cytochrome c from mitochondria], in Neurons, Cell Line, Tumor, Mitochondria (PMID 26164594)
- the compound inhibits the reaction [Hydrogen Peroxide affects regulation of mitochondrial membrane permeability involved in apoptotic process], in Neurons, Cell Line, Tumor, Mitochondria, Mitochondrial Membranes (PMID 26164594)
- the compound inhibits the reaction [N-Methylaspartate affects regulation of mitochondrial membrane permeability involved in apoptotic process], in Neurons, Cell Line, Tumor, Mitochondria, Mitochondrial Membranes (PMID 26065936)

Compound: kukoamine B (MeSH C557784)
